MNXR131505: reaction in the MetaNetX namespace

Reaction: 2,2'-azino-bis-(3-ethylbenzothiazoline-6-sulfonate) + O2 = Oxidized 2,2'-azino-bis(3-ethylbenzthiazoline-6-sulfonic acid) + 2 H2O
Not balanced or not checked.
Compounds:
- 2,2'-azino-bis-(3-ethylbenzothiazoline-6-sulfonate) (MNXM14106; metacycM:CPD-12796), C18H16N4O6S4, charge -2, SMILES CCN1C2=C(C=C(S(=O)(=O)[O-])C=C2)S/C1=N\N=C1\SC2=C(C=CC(S(=O)(=O)[O-])=C2)N1CC
- O2 (MNXM735438; chebi:15379), O2, charge 0, SMILES O=O
- Oxidized 2,2'-azino-bis(3-ethylbenzthiazoline-6-sulfonic acid) (MNXM163873; sabiorkM:20867)
- H2O (WATER; mnx:WATER), H2O, charge 0, SMILES [H]O[H]
EC numbers: 1.10.3.1 (catechol oxidase); 1.10.3.2 (laccase); 1.3.3.5 (bilirubin oxidase)

The same reaction in each source database:
- SABIO-RK 12786: O2 + 2,2'-Azino-bis(3-ethylbenzthiazoline-6-sulfonic acid) = 2 H2O + Oxidized 2,2'-azino-bis(3-ethylbenzthiazoline-6-sulfonic acid)
